A drug

[Properties]
Formula: C10H12N5O7P. 2Na
Exact mass: 391.0270
Mol weight: 391.19

[Efficacy]
Antiviral, DNA polymerase ihibitor

[Targets]
Herpesvirus DNA polymerase

[Pathways of the targets]
Viral replication (ko03240)

[Class]
Antiviral
DG01440  Arabinofuranosyl type antiviral
DG02840  Anti-herpesvirus agent

This drug is Vidarabine sodium phosphate (USAN).
KEGG drug D06300

[Classification]
Anatomical Therapeutic Chemical (ATC) classification > J ANTIINFECTIVES FOR SYSTEMIC USE > J05 ANTIVIRALS FOR SYSTEMIC USE > J05A DIRECT ACTING ANTIVIRALS > J05AB Nucleosides and nucleotides excl. reverse transcriptase inhibitors > J05AB03 Vidarabine
Anatomical Therapeutic Chemical (ATC) classification > S SENSORY ORGANS > S01 OPHTHALMOLOGICALS > S01A ANTIINFECTIVES > S01AD Antivirals > S01AD06 Vidarabine
Drug groups > Antiviral > DG01440  Arabinofuranosyl type antiviral > DG00645  Vidarabine
Drug groups > Antiviral > DG02840  Anti-herpesvirus agent > DG00645  Vidarabine
Antimicrobials > Antivirals > Genome replication inhibitor > Herpesvirus DNA polymerase inhibitor

[Comment]
Arabinofuranosyl derivative
ATC code: J05AB03 S01AD06
Chemical structure group: DG00645
Product (DG00645): D06298<JP>

[Cross-references]
CAS: 71002-10-3
PubChem: 47207957
LigandBox: D06300
NIKKAJI: J19.191D
